ModelSEED biochemistry: EC 6.3.2 (part 1 of 2)

134 reactions.

5-Hydroxyindoleacetate => 5-Hydroxyindoleacetylglycine
  R04906, rxn03357; EC 6.3.2.-; KEGG R04906; not balanced as written (MI:C:2/H:3/N:1/O:1)
ATP + L-2-Aminoadipate + alpha-Aminoadipate carrier protein LysW <=> ADP + Phosphate + H+ + LysW-gamma-L-alpha-aminoadipate
  LysW:L-2-aminoadipate ligase (ADP-forming), rxn16617; EC 6.3.2.-, 6.3.2.43; KEGG R09775; MetaCyc RXN-15002
H2O + crotonobetainyl-CoA => CoA + H+ + 4-(Trimethylammonio)but-2-enoate
  CROTCOALIG-RXN.c, rxn19330; EC 6.3.2.-; MetaCyc CROTCOALIG-RXN
H2O + D-carnitinyl-CoA => CoA + H+ + D-Carnitine
  DCARNCOALIG-RXN.c, rxn19447; EC 6.3.2.-; dG'0 -8.4 +/- 0.7 kcal/mol (eQuilibrator); MetaCyc DCARNCOALIG-RXN
H2O + 2 ATP + Citrate + N6-Acetyl-N6-hydroxylysine <=> 2 ADP + 2 Phosphate + 2 H+ + N1-citryl-N6-acetyl-N6-hydroxy-L-lysine
  citrate:N6-acetyl-N6-hydroxy-L-lysine ligase, rxn23346; EC 6.3.2.-; MetaCyc RXN-13054
H2O + 2 ATP + N6-Acetyl-N6-hydroxylysine + N1-citryl-N6-acetyl-N6-hydroxy-L-lysine <=> 2 ADP + 2 Phosphate + 2 H+ + Aerobactin
  aerobactin synthase, rxn23347; EC 6.3.2.-; dG'0 -11.4 +/- 0.5 kcal/mol (eQuilibrator); MetaCyc RXN-13056
beta-Alanine + (R)-Pantolactone <=> H+ + PAN
  RXN-6401.c, rxn24153; EC 6.3.2.-; MetaCyc RXN-6401
ATP + UDP-MurNAc + L-Ala-D-Glu-meso-A2pm <=> ADP + Phosphate + H+ + UDP-N-acetylmuramoyl-L-alanyl-D-gamma-glutamyl-meso-2-6-diaminopimelate
  RXN0-2361.c, rxn26012; EC 6.3.2.-; dG'0 -6.2 +/- 0.5 kcal/mol (eQuilibrator); MetaCyc RXN0-2361
ATP + L-Glutamate + alpha-N-Peptidyl-LGlutamate <=> ADP + Phosphate + H+ + CPD0-2471
  RXN0-6726.c, rxn26453; EC 6.3.2.-; MetaCyc RXN0-6726
ATP + Citrate + N3-oct-2-enoyl-N3-hydroxy-1,3-diaminopropane <=> PPi + AMP + H+ + N1-citryl-N3-oct-2-enoyl-N3-hydroxy-1,3-diaminopropane
  unnamed reaction, rxn40655; EC 6.3.2.-; dG'0 -7.5 +/- 0.7 kcal/mol (eQuilibrator); MetaCyc RXN-19516
ATP + L-Glutamate + alpha-Aminoadipate carrier protein LysW <=> ADP + Phosphate + H+ + LysW-L-glutamate
  unnamed reaction, rxn41791; EC 6.3.2.M4; MetaCyc RXN-15003
ATP + 2-Oxoglutarate + 2-[(L-alanin-3-ylcarbamoyl)methyl]-3-(2-aminoethylcarbamoyl)-2-hydroxypropanoate <=> PPi + AMP + H+ + staphyloferrin B
  unnamed reaction, rxn42395; EC 6.3.2.ad; dG'0 -8.4 +/- 0.7 kcal/mol (eQuilibrator); MetaCyc RXN-19823
ATP + 2-Oxoglutarate + UDP-L-Ara4N <=> ADP + Phosphate + H+ + UDP-aravonose
  unnamed reaction, rxn42429; EC 6.3.2.M1; dG'0 -5.6 +/- 0.7 kcal/mol (eQuilibrator); MetaCyc RXN-18324
ATP + Citrate + D-Ornithine <=> PPi + AMP + H+ + 3-[(2-aminopentan-5-oylcarbamoyl)methyl]-3-hydroxybutanoate
  unnamed reaction, rxn42510; EC 6.3.2.ae; MetaCyc RXN-19522; Rhea 59136, 59137, 59138, 59139
ATP + L-2,3-Diaminopropionate + 2-[(2-aminoethylcarbamoyl)methyl]-2-hydroxybutanedioate <=> PPi + AMP + 2-[(L-alanin-3-ylcarbamoyl)methyl]-3-(2-aminoethylcarbamoyl)-2-hydroxypropanoate
  unnamed reaction, rxn45007; EC 6.3.2.ac; MetaCyc RXN-19822
ATP + L-Glutamate + UDP-N-acetylmuramoyl-L-alanine <=> ADP + Phosphate + H+ + UDP-N-acetyl-alpha-D-muramoyl-L-alanyl-L-glutamate
  unnamed reaction, rxn47267; EC 6.3.2.aa; dG'0 -4.0 +/- 0.7 kcal/mol (eQuilibrator); MetaCyc RXN-19251; Rhea 58816, 58817, 58818, 58819
ATP + Citrate + L-2,3-Diaminopropionate <=> PPi + AMP + 2-({[(2S)-2-amino-2-carboxyethyl]carbamoyl}methyl)-2-hydroxybutanedioate
  unnamed reaction, rxn47618; EC 6.3.2.ab; MetaCyc RXN-19820
ATP + Citrate + 3-[(2-aminopentan-5-oylcarbamoyl)methyl]-3-hydroxybutanoate <=> PPi + AMP + H+ + staphyloferrin A
  unnamed reaction, rxn48321; EC 6.3.2.af; dG'0 -10.9 +/- 0.7 kcal/mol (eQuilibrator); MetaCyc RXN-19521; Rhea 59140, 59141, 59142, 59143
ATP + beta-Alanine + Pantoate <=> PPi + AMP + H+ + PAN
  (R)-Pantoate:beta-alanine ligase (AMP-forming), rxn01791; EC 6.3.2.1; dG'0 -10.1 +/- 0.3 kcal/mol (eQuilibrator); KEGG R02473; MetaCyc PANTOATE-BETA-ALANINE-LIG-RXN; BiGG PANTS, YIL145C; Rhea 10912, 10913, 10914, 10915; also called D-pantoate:beta-alanine ligase (AMP-forming); Pantoate:beta-alanine ligase (AMP-forming); pantoate activating enzyme; pantoate--beta-alanine ligase
ATP + beta-Alanine + Pantoate <=> PPi + AMP + H+ + PAN
  Pantoate:beta-alanine ligase (AMP-forming), rxn35352; EC 6.3.2.1; dG'0 -10.1 +/- 0.3 kcal/mol (eQuilibrator); KEGG R02473; MetaCyc PANTOATE-BETA-ALANINE-LIG-RXN; BiGG PANTS, YIL145C; Rhea 10912, 10913, 10914, 10915; also called (R)-Pantoate:beta-alanine ligase (AMP-forming); (R)-pantoate:beta-alanine ligase (AMP-forming); D-pantoate:beta-alanine ligase (AMP-forming); pantoate activating enzyme; obsolete duplicate of rxn01791
ATP + L-Glutamate + L-Cysteine => ADP + Phosphate + H+ + gamma-Glutamylcysteine
  L-glutamate:L-cysteine gamma-ligase (ADP-forming), rxn00646; EC 6.3.2.2; KEGG R00894; MetaCyc GLUTCYSLIG-RXN; BiGG GLUCYS, GLUCYSL, GSH1; Rhea 13285, 13286, 13287, 13288; also called Gamma-glutamyl-L-cysteine synthetase; Gamma-glutamylcysteine synthetase; gamma-glutamyl-L-cysteine synthetase; gamma-glutamylcysteine synthetase
ATP + L-Glutamate + L-Cysteine => ADP + Phosphate + H+ + gamma-Glutamylcysteine
  gamma-glutamylcysteine synthetase, rxn27893; EC 6.3.2.2; KEGG R00894; MetaCyc GLUTCYSLIG-RXN; BiGG GLUCYS, GLUCYSL, GSH1; Rhea 13285, 13286, 13287, 13288; also called Gamma-glutamyl-L-cysteine synthetase; L-Glutamate:L-cysteine gamma-ligase (ADP-forming); L-glutamate:L-cysteine gamma-ligase (ADP-forming); gamma-glutamyl-L-cysteine synthetase; obsolete duplicate of rxn00646
2 ATP + L-Glutamate + Glycine + Cysteine => 2 ADP + 2 Phosphate + GSH + 2 H+
  Lumped Glutathione Synthesis, rxn34002; EC 6.3.2.2, 6.3.2.3
ATP + Glycine + gamma-Glutamylcysteine => ADP + Phosphate + GSH + H+
  gamma-L-glutamyl-L-cysteine:glycine ligase (ADP-forming), rxn00351; EC 6.3.2.3; dG'0 -4.1 +/- 0.7 kcal/mol (eQuilibrator); KEGG R00497; MetaCyc GLUTATHIONE-SYN-RXN; BiGG GSH2, GTHS; Rhea 13557, 13558, 13559, 13560; also called GSH synthetase; Glutathione synthetase; glutathione synthase; glutathione synthetase
ATP + Glycine + gamma-Glutamylcysteine => ADP + Phosphate + GSH + H+
  glutathione synthase, rxn27892; EC 6.3.2.3; dG'0 -4.1 +/- 0.7 kcal/mol (eQuilibrator); KEGG R00497; MetaCyc GLUTATHIONE-SYN-RXN; BiGG GSH2, GTHS; Rhea 13557, 13558, 13559, 13560; also called GSH synthetase; Glutathione synthetase; gamma-L-Glutamyl-L-cysteine:glycine ligase (ADP-forming); gamma-L-glutamyl-L-cysteine:glycine ligase (ADP-forming); obsolete duplicate of rxn00351
ATP + 2 D-Alanine <=> ADP + Phosphate + H+ + Ala-Ala
  D-alanine:D-alanine ligase (ADP-forming), rxn00851; EC 6.3.2.4; KEGG R01150; MetaCyc DALADALALIG-RXN; BiGG ALAALA, ALAALAr; Rhea 11224, 11225, 11226, 11227; also called D-AlanineD-Alanine ligase (ADP-forming); D-alanine--D-alanine ligase; D-alanine-D-alanine ligase; D-alanine-D-alanine ligase (reversible)
ATP + 2 D-Alanine <=> ADP + Phosphate + H+ + Ala-Ala
  D-alanine-D-alanine ligase (reversible), rxn13802; EC 6.3.2.4; KEGG R01150; MetaCyc DALADALALIG-RXN; BiGG ALAALA, ALAALAr; Rhea 11224, 11225, 11226, 11227; also called D-AlanineD-Alanine ligase (ADP-forming); D-alanine--D-alanine ligase; D-alanine-D-alanine ligase; D-alanine-D-alanineligase-reversible; obsolete duplicate of rxn00851, rxn31784, rxn38070
ATP + 2 D-Alanine <=> ADP + Phosphate + H+ + Ala-Ala
  D-alanine--D-alanine ligase, rxn31784; EC 6.3.2.4; KEGG R01150; MetaCyc DALADALALIG-RXN; BiGG ALAALA, ALAALAr; Rhea 11224, 11225, 11226, 11227; also called D-AlanineD-Alanine ligase (ADP-forming); D-alanine-D-alanine ligase; D-alanine-D-alanine ligase (reversible); D-alanine-D-alanineligase-reversible; obsolete duplicate of rxn00851, rxn13802, rxn38070
ATP + 2 D-Alanine <=> ADP + Phosphate + H+ + Ala-Ala
  DALADALALIG-RXN.w, rxn38070; EC 6.3.2.4; KEGG R01150; MetaCyc DALADALALIG-RXN; BiGG ALAALA, ALAALAr; Rhea 11224, 11225, 11226, 11227; also called D-AlanineD-Alanine ligase (ADP-forming); D-alanine--D-alanine ligase; D-alanine-D-alanine ligase; D-alanine-D-alanine ligase (reversible); obsolete duplicate of rxn00851, rxn13802, rxn31784
ATP + L-Cysteine + Phosphopantetheine => ADP + Phosphate + H+ + (R)-4'-Phosphopantothenoyl-L-cysteine
  (R)-4'-Phosphopantothenate:L-cysteine ligase, rxn02953; EC 6.3.2.5; not balanced as written (MI:C:-2/H:-6/N:-1/O:1/S:-1|CI:-1)
CTP + L-Cysteine + Phosphopantetheine => PPi + CMP + (R)-4'-Phosphopantothenoyl-L-cysteine
  (R)-4'-Phosphopantothenate:L-cysteine ligase, rxn02954; EC 6.3.2.5; also called PPNCL2; phosphopantothenate--cysteine ligase; phosphopantothenate-cysteine ligase; phosphopantothenate-cysteineligase; not balanced as written (MI:C:-2/H:-7/N:-1/O:1/S:-1|CI:-2)
CTP + L-Cysteine + Phosphopantetheine => Phosphate + H+ + CDP + (R)-4'-Phosphopantothenoyl-L-cysteine
  (R)-4'-Phosphopantothenate:L-cysteine ligase, rxn02955; EC 6.3.2.5; also called phosphopantothenate-cysteine ligase; not balanced as written (MI:C:-2/H:-6/N:-1/O:1/S:-1|CI:-1)
CTP + L-Cysteine + 4-phosphopantothenate => PPi + CMP + H+ + (R)-4'-Phosphopantothenoyl-L-cysteine
  (R)-4'-Phosphopantothenate:L-cysteine ligase, rxn09177; EC 6.3.2.5; KEGG R04231; MetaCyc P-PANTOCYSLIG-RXN; BiGG PPNCL2, U92; Rhea 19397, 19398, 19399, 19400; also called phosphopantothenate-cysteine ligase; phosphopantothenoylcysteine synthetase
ATP + L-Cysteine + 4-phosphopantothenate => PPi + AMP + H+ + (R)-4'-Phosphopantothenoyl-L-cysteine
  (R)-4'-Phosphopantothenate:L-cysteine ligase, rxn12512; EC 6.3.2.5, 6.3.2.51; KEGG R04230; MetaCyc RXN66-555; BiGG PPNCL3; Rhea 25156, 25157, 25158, 25159
ATP + L-Aspartate + 5'-Phosphoribosyl-4-carboxy-5-aminoimidazole => ADP + Phosphate + 2 H+ + SAICAR
  1-(5-Phosphoribosyl)-5-amino-4-carboxyimidazole:L-aspartate ligase (ADP-forming), rxn03147; EC 6.3.2.6; KEGG R04591; MetaCyc SAICARSYN-RXN; BiGG ADE1, PRASCS; Rhea 22628, 22629, 22630, 22631; also called 1-(5-Phosphoribosyl)-5-amino-4-carboxyimidazole:L-aspartate ligase; 4-(N-succinocarboxamide)-5-aminoimidazole synthetase; 4-[(N-succinylamino)carbonyl]-5-aminoimidazole ribonucleotide synthetase; 5-amino-1-(5-phospho-D-ribosyl)imidazole-4-carboxylate:L-aspartate ligase (ADP-forming)
ATP + L-Aspartate + 5'-Phosphoribosyl-4-carboxy-5-aminoimidazole => ADP + Phosphate + 2 H+ + SAICAR
  Phosphoribosylaminoimidazole-succinocarboxamide synthetase, rxn28980; EC 6.3.2.6; KEGG R04591; MetaCyc SAICARSYN-RXN; BiGG ADE1, PRASCS; Rhea 22628, 22629, 22630, 22631; also called 1-(5-Phosphoribosyl)-5-amino-4-carboxyimidazole:L-aspartate ligase; 1-(5-Phosphoribosyl)-5-amino-4-carboxyimidazole:L-aspartate ligase (ADP-forming); 4-(N-succinocarboxamide)-5-aminoimidazole synthetase; 4-[(N-succinylamino)carbonyl]-5-aminoimidazole ribonucleotide synthetase; obsolete duplicate of rxn03147, rxn35571, rxn37546
ATP + 5'-Phosphoribosyl-4-carboxy-5-aminoimidazole + Aspartate => ADP + Phosphate + 2 H+ + SAICAR
  Phosphoribosylaminoimidazole-Succinocarboxamide Synthase, rxn34058; EC 6.3.2.6
ATP + L-Aspartate + 5'-Phosphoribosyl-4-carboxy-5-aminoimidazole => ADP + Phosphate + 2 H+ + SAICAR
  Phosphoribosylaminoimidazole-succinocarboxamide synthase, rxn35571; EC 6.3.2.6; KEGG R04591; MetaCyc SAICARSYN-RXN; BiGG ADE1, PRASCS; Rhea 22628, 22629, 22630, 22631; also called 1-(5-Phosphoribosyl)-5-amino-4-carboxyimidazole:L-aspartate ligase; 1-(5-Phosphoribosyl)-5-amino-4-carboxyimidazole:L-aspartate ligase (ADP-forming); 4-(N-succinocarboxamide)-5-aminoimidazole synthetase; 4-[(N-succinylamino)carbonyl]-5-aminoimidazole ribonucleotide synthetase; obsolete duplicate of rxn03147, rxn28980, rxn37546
ATP + L-Aspartate + 5'-Phosphoribosyl-4-carboxy-5-aminoimidazole => ADP + Phosphate + 2 H+ + SAICAR
  phosphoribosylaminoimidazole-succinocarboxamide synthetase, rxn37546; EC 6.3.2.6; KEGG R04591; MetaCyc SAICARSYN-RXN; BiGG ADE1, PRASCS; Rhea 22628, 22629, 22630, 22631; also called 1-(5-Phosphoribosyl)-5-amino-4-carboxyimidazole:L-aspartate ligase; 1-(5-Phosphoribosyl)-5-amino-4-carboxyimidazole:L-aspartate ligase (ADP-forming); 4-(N-succinocarboxamide)-5-aminoimidazole synthetase; 4-[(N-succinylamino)carbonyl]-5-aminoimidazole ribonucleotide synthetase; obsolete duplicate of rxn03147, rxn28980, rxn35571
ATP + L-Lysine + UDP-N-acetylmuramoyl-L-alanyl-D-glutamate <=> ADP + Phosphate + H+ + UDP-N-acetylmuramoyl-L-alanyl-D-glutamyl-L-lysine
  UDP-N-acetylmuramoyl-L-alanyl-D-glutamate:L-lysine gamma-ligase (ADP-forming), rxn02009; EC 6.3.2.7; dG'0 -4.3 +/- 0.6 kcal/mol (eQuilibrator); KEGG R02786; MetaCyc 6.3.2.7-RXN; BiGG UAAGLS1, UAAGLS2; also called (ADP-forming); MurE synthetase; UDP-N-acetylmuramoyl-L-alanyl-D-glutamate-L-lysine ligase; UDP-N-acetylmuramoyl-L-alanyl-D-glutamate-lysine synthetase (alpha-glutamate)
ATP + L-Lysine + UDP-N-acetylmuramoyl-L-alanyl-D-glutamate <=> ADP + Phosphate + H+ + UDP-N-acetylmuramoyl-L-alanyl-gamma-D-glutamyl-L-lysine
  UDP-N-acetylmuramoyl-L-alanyl-D-glutamate:L-lysine ligase, rxn02010; EC 6.3.2.7; dG'0 -4.3 +/- 0.6 kcal/mol (eQuilibrator); KEGG R02786; MetaCyc 6.3.2.7-RXN; Rhea 17969, 17970, 17971, 17972; also called UDP-N-acetylmuramoyl-L-alanyl-D-glutamyl-L-lysine synthetase (gamma-glutamate)
ATP + L-Alanine + UDP-MurNAc <=> ADP + Phosphate + H+ + UDP-N-acetylmuramoyl-L-alanine
  UDP-N-acetylmuramate:L-alanine ligase (ADP-forming), rxn02286; EC 6.3.2.8; dG'0 -4.2 +/- 0.6 kcal/mol (eQuilibrator); KEGG R03193; MetaCyc UDP-NACMUR-ALA-LIG-RXN; BiGG UAMAS; Rhea 23372, 23373, 23374, 23375; also called L-Ala ligase; L-alanine-adding enzyme; MurC synthetase; UDP-MurNAc:L-alanine ligase
ATP + D-Glutamate + UDP-N-acetylmuramoyl-L-alanine <=> ADP + Phosphate + H+ + UDP-N-acetylmuramoyl-L-alanyl-D-glutamate
  UDP-N-acetylmuramoyl-L-alanine:D-glutamate ligase(ADP-forming), rxn02008; EC 6.3.2.9; KEGG R02783; MetaCyc UDP-NACMURALA-GLU-LIG-RXN; BiGG UAMAGS; Rhea 16429, 16430, 16431, 16432; also called D-glutamate ligase; D-glutamate-adding enzyme; MurD synthetase; UDP-Mur-NAC-L-Ala:D-Glu ligase
ATP + Ala-Ala + UDP-N-acetylmuramoyl-L-alanyl-D-glutamyl-L-lysine <=> ADP + Phosphate + H+ + UDP-N-acetylmuramoyl-L-alanyl-D-glutamyl-L-lysyl-D-alanyl-D-alanine
  UDP-N-acetylmuramoyl-L-alanyl-D-glutamyl-L-lysine:alanyl-D-alanine ligase (ADP-forming), rxn03140; EC 6.3.2.10; KEGG R04573; MetaCyc 6.3.2.10-RXN; BiGG UGLDDS1, UGLDDS2; also called MurF synthetase; UDP-MurNAc-L-Ala-D-Glu-L-Lys:D-Ala-D-Ala ligase; UDP-N-acetylmuramoyl-L-alanyl-D-glutamyl-L-lysine:D-alanyl-D-alanine ligase (ADP-forming); UDP-N-acetylmuramoyl-L-alanyl-D-glutamyl-L-lysine:alanyl-D-alanine
ATP + Ala-Ala + UDP-N-acetylmuramoyl-L-alanyl-gamma-D-glutamyl-L-lysine <=> ADP + Phosphate + H+ + UDPMurAc(oyl-L-Ala-D-gamma-Glu-L-Lys-D-Ala-D-Ala)
  UDP-N-acetylmuramoyl-L-alanyl-D-glutamyl-L-lysine:alanyl-D-alanine, rxn03141; EC 6.3.2.10; dG'0 -5.0 +/- 0.5 kcal/mol (eQuilibrator); KEGG R04573; MetaCyc 6.3.2.10-RXN; Rhea 16085, 16086, 16087, 16088; also called UDP-N-acetylmuramoyl-L-alanyl-D-glutamyl-L-lysyl-D-alanyl-D-alanine synthetase (gamma-glutamate)
ATP + Ala-Ala + UDP-N-acetylmuramoyl-L-alanyl-D-gamma-glutamyl-meso-2-6-diaminopimelate <=> ADP + Phosphate + H+ + UDP-N-acetylmuramoyl-L-alanyl-D-glutamyl-6-carboxy-L-lysyl-D-alanyl- D-alanine
  UDP-N-acetylmuramoyl-L-alanyl-D-glutamyl-meso-2,6-diaminoheptanedioate:D-alanyl-D-alanine ligase(ADP-forming), rxn03164; EC 6.3.2.10, 6.3.2.15; KEGG R04617; MetaCyc UDP-NACMURALGLDAPAALIG-RXN; BiGG UGMDDS; also called UDP-N-acetylmuramoyl-L-alanyl-D-glutamyl-meso-2,6-; UDP-N-acetylmuramoyl-L-alanyl-D-glutamyl-meso-2,6-diaminopimelate ligase; UDP-N-acetylmuramoyl-L-alanyl-D-glutamyl-meso-2,6-diaminopimeloyl-D-alanyl-D-alanine synthetase; UDP-N-acetylmuramoyl-L-alanyl-D-glutamyl-meso-2-6-diaminopimeloyl-D-alanyl-D-alaninesynthetase
ATP + Ala-Ala + UDP-N-acetylmuramoyl-L-alanyl-D-gamma-glutamyl-meso-2-6-diaminopimelate <=> ADP + Phosphate + H+ + UDP-N-acetylmuramoyl-L-alanyl-D-glutamyl-6-carboxy-L-lysyl-D-alanyl- D-alanine
  UDP-N-acetylmuramoyl-L-alanyl-D-glutamyl-meso-2,6-diaminopimeloyl-D-alanyl-D-alanine synthetase, rxn13914; EC 6.3.2.10, 6.3.2.15; KEGG R04617; MetaCyc UDP-NACMURALGLDAPAALIG-RXN; BiGG UGMDDS; also called UDP-N-acetylmuramoyl-L-alanyl-D-glutamyl-meso-2,6-; UDP-N-acetylmuramoyl-L-alanyl-D-glutamyl-meso-2,6-diaminoheptanedioate:D-alanyl-D-alanine ligase(ADP-forming); UDP-N-acetylmuramoyl-L-alanyl-D-glutamyl-meso-2,6-diaminopimelate ligase; UDP-N-acetylmuramoyl-L-alanyl-D-glutamyl-meso-2-6-diaminopimeloyl-D-alanyl-D-alaninesynthetase; obsolete duplicate of rxn03164
ATP + L-Lysine + beta-Alanine <=> PPi + AMP + H+ + beta-Alanyl-L-lysine
  L-lysine:beta-alanine ligase (AMP-forming), rxn00659; EC 6.3.2.11; KEGG R00910
ATP + L-Arginine + beta-Alanine <=> PPi + AMP + H+ + beta-Alanyl-L-arginine
  L-arginine:beta-alanine ligase (AMP-forming), rxn00661; EC 6.3.2.11; KEGG R00912
ATP + beta-Alanine + L-Histidine <=> PPi + AMP + H+ + Carnosine
  L-histidine:beta-alanine ligase (AMP-forming), rxn00864; EC 6.3.2.11; KEGG R01164
ATP + L-Histidine + GABA <=> PPi + AMP + H+ + Homocarnosine
  L-histidine:4-aminobutanoate ligase (AMP-forming), rxn01463; EC 6.3.2.11; KEGG R01991
ATP + beta-Alanine + 1-Methylhistidine <=> PPi + AMP + H+ + Anserine
  N(pai)-methyl-L-histidine:beta-alanine ligase (AMP-forming), rxn02352; EC 6.3.2.11; KEGG R03286
ATP + beta-Alanine + L-Histidine <=> ADP + Phosphate + H+ + Carnosine
  carnosine-homocarnosine synthetase, rxn19261; EC 6.3.2.11; KEGG R01164; MetaCyc CARNOSINE-SYNTHASE-RXN; Rhea 19297, 19298, 19299, 19300; also called L-histidine:beta-alanine ligase (ADP-forming); L-histidine:beta-alanine ligase (AMP-forming) (incorrect); carnosine synthase; carnosine synthetase
ATP + L-Histidine + GABA <=> ADP + Phosphate + H+ + Homocarnosine
  RXN-11222.c, rxn21501; EC 6.3.2.11; KEGG R01991; MetaCyc RXN-11222; Rhea 59568, 59569, 59570, 59571; also called L-histidine:4-aminobutanoate ligase (ADP-forming)
ATP + L-Glutamate + 10-Formyltetrahydrofolate <=> ADP + Phosphate + H+ + 10-Formyl-THF-L-glutamate
  10-Formyltetrahydrofolate:L-glutamate ligase (ADP-forming), rxn01210; EC 6.3.2.12, 6.3.2.17; KEGG R01654
ATP + L-Glutamate + Dihydropteroate <=> ADP + Phosphate + H+ + Dihydrofolate
  7,8-dihydropteroate:L-glutamate ligase (ADP-forming), rxn01603; EC 6.3.2.12, 6.3.2.17; KEGG R02237; MetaCyc DIHYDROFOLATESYNTH-RXN; BiGG DHFS, U89; Rhea 23584, 23585, 23586, 23587; also called 7,8-dihydrofolate synthetase; 7,8-dihydropteroate:L-glutamate ligase (ADP); FHFS; FHFS/FPGS
ATP + L-Glutamate + Dihydropteroate <=> ADP + Phosphate + H+ + Dihydrofolate
  7,8-dihydrofolate synthetase, rxn19488; EC 6.3.2.12, 6.3.2.17; KEGG R02237; MetaCyc DIHYDROFOLATESYNTH-RXN; BiGG DHFS, U89; Rhea 23584, 23585, 23586, 23587; also called 7,8-dihydropteroate:L-glutamate ligase (ADP); 7,8-dihydropteroate:L-glutamate ligase (ADP-forming); FHFS; FHFS/FPGS; obsolete duplicate of rxn01603
ATP + L-Glutamate + 10-Formyltetrahydrofolate <=> ADP + Phosphate + H+ + 10-Formyl-THF-L-glutamate
  10-Formyltetrahydrofolate:L-glutamate ligase (ADP-forming), rxn34758; EC 6.3.2.12, 6.3.2.17; KEGG R01654; obsolete duplicate of rxn01210
ATP + meso-2,6-Diaminopimelate + UDP-N-acetylmuramoyl-L-alanyl-D-glutamate <=> ADP + Phosphate + H+ + UDP-N-acetylmuramoyl-L-alanyl-D-gamma-glutamyl-meso-2-6-diaminopimelate
  UDP-N-acetylmuramoyl-L-alanyl-D-glutamate:(L)-meso-2,6-diaminoheptanedioate gamma-ligase (ADP-forming), rxn02011; EC 6.3.2.13; dG'0 -4.9 +/- 0.6 kcal/mol (eQuilibrator); KEGG R02788; MetaCyc UDP-NACMURALGLDAPLIG-RXN; BiGG UAAGDS; Rhea 23676, 23677, 23678, 23679; also called MurE synthetase [ambiguous]; UDP-N-acetylmuramoyl-L-alanyl-D-glutamate-2,6-diaminopimelate ligase; UDP-N-acetylmuramoyl-L-alanyl-D-glutamate:meso-2,6-; UDP-N-acetylmuramoyl-L-alanyl-D-glutamate:meso-2,6-diamino-heptanedioate ligase (ADP-forming)
ATP + L-Serine + 2,3-Dihydroxybenzoate <=> ADP + Phosphate + H+ + 2,3-Dihydroxy-N-benzoyl-L-serine
  2,3-Dihydroxybenzoate:L-serine ligase, rxn01097; EC 6.3.2.14; dG'0 -6.9 +/- 0.5 kcal/mol (eQuilibrator)
ATP + L-Serine + 2,3-Dihydroxybenzoate <=> PPi + AMP + H+ + 2,3-Dihydroxy-N-benzoyl-L-serine
  2,3-Dihydroxybenzoate:L-serine ligase, rxn01098; EC 6.3.2.14; dG'0 -10.4 +/- 0.6 kcal/mol (eQuilibrator)
ATP + L-Serine + 2,3-Dihydroxybenzoate <=> 2,3-Dihydroxy-N-benzoyl-L-serine + Products of ATP breakdown
  2,3-dihydroxybenzoate:L-serine ligase, rxn07459; EC 6.3.2.14; KEGG R07644; not balanced as written (CPDFORMERROR)
6 ATP + 3 L-Serine + 3 2,3-Dihydroxybenzoate <=> 6 PPi + 6 AMP + 3 H+ + Enterobactin
  2,3-dihydroxybenzoate:L-serine ligase, rxn19672; EC 6.3.2.14; KEGG R07644; MetaCyc ENTMULTI-RXN; Rhea 30571, 30572, 30573, 30574; also called 2,3-dihydroxybenzoylserine synthetase; N-(2,3-dihydroxybenzoyl)-serine synthetase; enterobactin synthase
ATP + D-Alanine + (D-Ala1->2Gro-1-P)n <=> ADP + Phosphate + H+ + D-Alanyl-alanyl-poly(glycerolphosphate)
  D-Alanine:alanyl-poly(glycerolphosphate) ligase (ADP-forming), rxn06669; EC 6.3.2.16; KEGG R04369; MetaCyc 6.3.2.16-RXN; also called D-alanine-alanyl-poly(glycerolphosphate) ligase; D-alanine-membrane acceptor-ligase; D-alanine:membrane-acceptor ligase; D-alanyl-alanyl-poly(glycerolphosphate) synthetase; not balanced as written (MI:C:77/H:126/N:1/O:25/P:3/R:-1|CI:-3)